Reaction: 3 formaldehyde (MNXM1364673) + 3 CO2 (MNXM13) + H(+) (MNXM1) + 3 succinate (MNXM25) + Protein lysine (MNXM729229) = 3 2-oxoglutarate (MNXM1368744) + 3 O2 (MNXM735438) + Protein N6,N6,N6-trimethyl-L-lysine (MNXM736898)
Mass and charge balanced.

The same reaction in each source database:
- KEGG: Protein N6,N6,N6-trimethyl-L-lysine + 3 2-Oxoglutarate + 3 Oxygen <=> Protein lysine + 3 Succinate + 3 Formaldehyde + 3 CO2

Names: protein N6,N6,N6-trimethyl-L-lysine,2-oxoglutarate:oxygen oxidoreductase; [histone H3]-trimethyl-L-lysine(4) demethylase
EC numbers: 1.14.11.67 ([histone H3]-trimethyl-L-lysine(4) demethylase)
Source identifiers: KEGG R12461
MetaNetX MNXR163858
